RHEA:51748: lipid A + 4-amino-4-deoxy-alpha-L-arabinopyranosyl di-trans,octa-cis-undecaprenyl phosphate = 4-amino-4-deoxy-beta-L-arabinopyranosyl-lipid A + di-trans,octa-cis-undecaprenyl phosphate

Left side:
- lipid A [lipid A(4−)]: CHEBI:58712; formula C12H18N2O15P2R4, charge -4; SMILES *N[C@H]1[C@H](OC[C@H]2O[C@H](OP(=O)([O-])[O-])[C@H](N*)[C@@H](O*)[C@@H]2O)O[C@H](CO)[C@@H](OP(=O)([O-])[O-])[C@@H]1O*
- 4-amino-4-deoxy-alpha-L-arabinopyranosyl di-trans,octa-cis-undecaprenyl phosphate [4-amino-4-deoxy-α-L-arabinopyranosyl ditrans,polycis-undecaprenyl phosphate zwitterion]: CHEBI:60463; formula C60H100NO7P, charge 0; SMILES CC(C)=CCC/C(C)=C/CC/C(C)=C/CC/C(C)=C\CC/C(C)=C\CC/C(C)=C\CC/C(C)=C\CC/C(C)=C\CC/C(C)=C\CC/C(C)=C\CC/C(C)=C\COP(=O)([O-])O[C@@H]1OC[C@H]([NH3+])[C@H](O)[C@H]1O
Right side:
- 4-amino-4-deoxy-beta-L-arabinopyranosyl-lipid A [β-L-Ara4N-lipid A(2−)]: CHEBI:58714; formula C17H29N3O18P2R4, charge -2; SMILES *N[C@H]1[C@H](OC[C@H]2O[C@H](OP(=O)([O-])[O-])[C@H](N*)[C@@H](O*)[C@@H]2O)O[C@H](CO)[C@@H](OP(=O)([O-])O[C@H]2OC[C@H]([NH3+])[C@H](O)[C@H]2O)[C@@H]1O*
- di-trans,octa-cis-undecaprenyl phosphate [ditrans,polycis-undecaprenyl phosphate(2−)]: CHEBI:60392; formula C55H89O4P, charge -2; SMILES CC(C)=CCC/C(C)=C/CC/C(C)=C/CC/C(C)=C\CC/C(C)=C\CC/C(C)=C\CC/C(C)=C\CC/C(C)=C\CC/C(C)=C\CC/C(C)=C\CC/C(C)=C\COP(=O)([O-])[O-]
Reaction SMILES (left to right): *N[C@H]1[C@H](OC[C@H]2O[C@H](OP(=O)([O-])[O-])[C@H](N*)[C@@H](O*)[C@@H]2O)O[C@H](CO)[C@@H](OP(=O)([O-])[O-])[C@@H]1O*.CC(C)=CCC/C(C)=C/CC/C(C)=C/CC/C(C)=C\CC/C(C)=C\CC/C(C)=C\CC/C(C)=C\CC/C(C)=C\CC/C(C)=C\CC/C(C)=C\CC/C(C)=C\COP(=O)([O-])O[C@@H]1OC[C@H]([NH3+])[C@H](O)[C@H]1O>>*N[C@H]1[C@H](OC[C@H]2O[C@H](OP(=O)([O-])[O-])[C@H](N*)[C@@H](O*)[C@@H]2O)O[C@H](CO)[C@@H](OP(=O)([O-])O[C@H]2OC[C@H]([NH3+])[C@H](O)[C@H]2O)[C@@H]1O*.CC(C)=CCC/C(C)=C/CC/C(C)=C/CC/C(C)=C\CC/C(C)=C\CC/C(C)=C\CC/C(C)=C\CC/C(C)=C\CC/C(C)=C\CC/C(C)=C\CC/C(C)=C\COP(=O)([O-])[O-]
Status: approved, chemically balanced.
General form of 1 reaction(s):
- 4-amino-4-deoxy-alpha-L-arabinopyranosyl di-trans,octa-cis-undecaprenyl phosphate + lipid A (E. coli) = beta-L-Ara4N-lipid A (E. coli) + di-trans,octa-cis-undecaprenyl phosphate (RHEA:27730)
